Curated chemical-gene interactions, Comparative Toxicogenomics Database
Organism: Homo sapiens

The compound results in increased expression of mRNA:
- CDKN1A (PMID 24211769)
- LIF (PMID 26198647)
- RRM2B (PMID 21704725)

The compound results in increased mutagenesis of protein:
- ALK (PMID 21948233)
- CD59 (PMID 17045307)

The compound results in increased phosphorylation of protein:
- H2AX (PMID 34510228)

The compound results in increased alkylation of protein:
- MGMT (PMID 8823159)

The compound results in increased mutagenesis of gene:
- TP53 (PMID 14715658)

The compound results in decreased expression of mRNA:
- XRCC1 (PMID 21071726)

Interactions in context:
- [the compound results in increased mutagenesis of ALK protein] inhibits the reaction [Crizotinib results in decreased phosphorylation of ALK protein] (PMID 22034911)
- [the compound results in increased mutagenesis of ALK protein] which results in decreased susceptibility to Crizotinib (PMID 22034911)
- [the compound results in increased mutagenesis of ALK protein] which results in decreased susceptibility to NVP-TAE684 (PMID 22034911)
- GSTT1 gene polymorphism affects the susceptibility to the compound (PMID 17158087)
- HRAS protein results in increased susceptibility to the compound (PMID 11182032)
- [the compound results in increased mutagenesis of TP53 gene] which results in decreased activity of TP53 protein (PMID 14715658, 14715658)
- XRCC3 gene polymorphism affects the susceptibility to the compound (PMID 17158087)

Compound: Ethylnitrosourea (MeSH D005038)
